MNXR119354: cyclo(L-tyrosyl-L-tyrosyl) synthase

Reaction: cyclo(L-tyrosyl-L-phenylalanyl) + a tRNATyr + a tRNAPhe = an L-phenylalanyl-[tRNAPhe] + an L-tyrosyl-[tRNATyr]
Not balanced or not checked.
EC numbers: 2.3.2.21 (cyclo(L-tyrosyl-L-tyrosyl) synthase)

The same reaction in each source database:
- MetaCyc RXN-15418: an L-phenylalanyl-[tRNAPhe] + an L-tyrosyl-[tRNATyr] = cyclo(L-phenylalanyl-L-tyrosyl) + a tRNATyr + a tRNAPhe + 2 H+
